Reaction: NAD+ + m-Methylbenzyl-myo-inositol <-> Unknown + NADH + H+ (SABIO-RK)

Bacillus subtilis: inositol 2-dehydrogenase (EC 1.1.1.18), iolG (P26935). Source: Probing the promiscuous active site of myo-inositol dehydrogenase using synthetic substrates, homology modeling, and active site modification (PMID 17539607).
  - NAD+ + m-Methylbenzyl-myo-inositol => NADH + H+ + Unknown; rate law Michaelis-Menten; recombinant; pH 9, 25 °C; Km(m-Methylbenzyl-myo-inositol) 0.0085 ± 0.001 M, Vmax 1.167e-05 ± 1.667e-06 mol s^-1 g^-1, concentration(NAD+) 0.0005 M